Protein: COX5B (cytochrome c oxidase subunit 5B)
Organism: Bos taurus
Source: PhosphoSitePlus regulatory sites
Protein type: EC 1.9.3.1; Energy Metabolism - oxidative phosphorylation; Mitochondrial; Oxidoreductase
UniProt: P00428

Modified sites with a known effect (1):
- S33 phosphorylation: SVVRSMAsGGGVPTD | domain COX5B | function: enzymatic activity, inhibited | PMID 22522801
